MNXR103448: RE0512

Reaction: NADH (MNXM10) + 3-oxo-(9Z,12Z)-octadecadienoyl-CoA (MNXM149530) + H(+) (MNXM1) = (3S)-3-hydroxylinoleoyl-CoA (MNXM733854) + NAD(+) (MNXM8)
Mass and charge balanced.

The same reaction in each source database:
- BiGG RE0512C (RE0512): H+ + Nicotinamide adenine dinucleotide - reduced + 3-oxolinoleoyl-CoA; 3-oxo-(9Z,12Z)-9,12-Octadecadienoyl CoA = Nicotinamide adenine dinucleotide + (3S)-3-hydroxylinoleoyl-CoA
- BiGG RE0512M (3-Hydroxyacyl Coenzyme A Dehydrogenase): H+ + Nicotinamide adenine dinucleotide - reduced + 3-oxolinoleoyl-CoA; 3-oxo-(9Z,12Z)-9,12-Octadecadienoyl CoA = Nicotinamide adenine dinucleotide + (3S)-3-hydroxylinoleoyl-CoA
- BiGG RE0512X (3-Hydroxyacyl Coenzyme A Dehydrogenase): H+ + Nicotinamide adenine dinucleotide - reduced + 3-oxolinoleoyl-CoA; 3-oxo-(9Z,12Z)-9,12-Octadecadienoyl CoA = Nicotinamide adenine dinucleotide + (3S)-3-hydroxylinoleoyl-CoA
- VMH RE0512C: Nicotinamide adenine dinucleotide + (3S)-3-hydroxylinoleoyl-CoA => h + Nicotinamide adenine dinucleotide - reduced + 3-oxolinoleoyl-CoA
- VMH RE0512M: Nicotinamide adenine dinucleotide + (3S)-3-hydroxylinoleoyl-CoA => h + Nicotinamide adenine dinucleotide - reduced + 3-oxolinoleoyl-CoA
- VMH RE0512X: Nicotinamide adenine dinucleotide + (3S)-3-hydroxylinoleoyl-CoA => h + Nicotinamide adenine dinucleotide - reduced + 3-oxolinoleoyl-CoA
